Pathway: glycerol degradation via glycerol kinase pathway
Organism: Burkholderia multivorans (strain ATCC 17616 / 249)

Class: Polyol metabolism

Sub-pathway: sn-glycerol 3-phosphate from glycerol
Step 1 of 1: Glycerol kinase, gene glpK (Bmul_0619), UniProt A9AFH2, EC 2.7.1.30
  glycerol + ATP = sn-glycerol 3-phosphate + ADP + H(+) [RHEA:21644]
  Regulation: Inhibited by fructose 1,6-bisphosphate (FBP).
  Evidence for the pathway: by sequence model
